Small conductance potassium channel type2 (gene SK2, UniProt Q766U8, BMDBP02617)

Organism: Bos taurus
Type: enzyme
General function: Carbohydrate transport and metabolism

Associated metabolites
Potassium